cep55l (ZFIN:ZDB-GENE-050522-222)
Organism: Danio rerio
Type: Gene Ontology causal activity model

Annotated activities:
- cep55l acts causally upstream of or within regulation of phosphatidylinositol 3-kinase/protein kinase B signal transduction [mutant phenotype: PMID 25667221]
- cep55l acts causally upstream of or within cranial skeletal system development [mutant phenotype: PMID 28264986]
- cep55l acts causally upstream of or within cerebellum development [mutant phenotype: PMID 28264986]
- cep55l has no recorded molecular function [no data found: GO_REF:0000015]